One subsystem of Kluyveromyces_marxianus-GEM, a genome-scale metabolic model of Kluyveromyces marxianus: 1 reaction and 2 genes.

1. gamma-Amino-gamma-cyanobutanoate aminohydrolase, EC 3.5.5.1
   gamma-amino-gamma-cyanobutanoate + H+ + 2 H2O => ammonium + DL-glutamate  (cytoplasm)
   Genes: NIT2 or NIT3

Genes: NIT2, NIT3

Subsystem: Cyanoamino acid metabolism